Schematic illustration demonstrating the mechanism of action of TPP+‐C14 in cancer cells
Alkyltriphenylphosphonium Binding to Cardiolipin Triggers Oncosis in Cancer Cells. Jin Li, et al. Adv Sci (Weinh). 2026 Mar;13(18). PMC13042706, F7

Schematic illustration demonstrating the mechanism of action of TPP+‐C14 in cancer cells. TPP+‐C14 preferentially accumulates in mitochondria and selectively binds to cardiolipin through electrostatic and hydrophobic interactions. This binding disrupts cardiolipin function, leading to MMP collapse, oxidative phosphorylation (OXPHOS) inhibition, ATP depletion, ROS enhancement, and Ca2 + homeostasis imbalance. These mitochondrial dysfunctions predominantly induce oncosis in cancer cells by activating the PERK/eIF2α/ATF4/CHOP pathway in ER stress

Candidate Homo sapiens genes, from OCR of the figure and alias matching: XBP1, EIF2A, ATF4, ROS1
